Organism: Homo sapiens

Regulation collected from pathway and interaction resources:
- MYC (Myc proto-oncogene protein) activates [this gene product] [SPIKE; PMID 17093053]
- WWP2 (NEDD4-like E3 ubiquitin-protein ligase WWP2) inhibits [this gene product] [SIGNOR; PMID 18776082]
- Signalling regulators without a cited paper, each activates [this gene product]: ARNT, EPAS1 [Wang]
- AR (Androgen receptor) regulates transcription of [this gene product] [HTRIdb; PMID 20610535]
- FOXP3 (Forkhead box protein P3) regulates transcription of [this gene product] [HTRIdb; PMID 20554955]
- Transcription factors without a cited paper, each regulates transcription of [this gene product]: EPAS1 [TFe, DoRothEA confidence A]
- hsa-let-7d targets the mRNA of [this gene product] [miRTarBase; PMID 20410187]

Intercellular roles and location: cell surface, intracellular, plasma membrane, receptor, transmembrane, transporter

Target: SLC11A2
Identifier: P49281
Protein name: Natural resistance-associated macrophage protein 2